Monoterpenoid biosynthesis (KEGG pathway; reactions matched in BKMS-react)

- myrcene synthase (EC 4.2.3.15) [Arabidopsis thaliana TPS24, TPS10]; (R)-limonene synthase (EC 4.2.3.20): geranyl diphosphate = myrcene + diphosphate
   note: myrcene synthase; natural substrates
   ids: KEGG R02009; MetaCyc RXN-5110; BRENDA BR22830
- 7-epi-sesquithujene synthase (EC 4.2.3.101); sesquithujene synthase (EC 4.2.3.102); 2-methylisoborneol synthase (EC 4.2.3.118); myrcene synthase (EC 4.2.3.15) [Arabidopsis thaliana TPS24, TPS10]; (4S)-limonene synthase (EC 4.2.3.16); no enzyme assigned: geranyl diphosphate = (S)-limonene + diphosphate
   note: (-)-(4S)-limonene synthase; natural substrates
   ids: KEGG R02013; MetaCyc 4.2.3.16-RXN; SABIO-RK 15979,2050; BRENDA BR22831,BS398891
- (+)-bornyl diphosphate synthase (EC 5.5.1.8): geranyl diphosphate = (+)-bornyl diphosphate
   note: natural substrates
   ids: KEGG R02007; MetaCyc GERANYL-DIPHOSPHATE-CYCLASE-RXN; SABIO-RK 2044; BRENDA BR266
- myrcene synthase (EC 4.2.3.15) [Arabidopsis thaliana TPS24, TPS10]; (R)-limonene synthase (EC 4.2.3.20): geranyl diphosphate = (R)-limonene + diphosphate
   note: natural substrates
   ids: KEGG R06120; MetaCyc 4.2.3.20-RXN; BRENDA BR47586
- (-)-endo-fenchol synthase (EC 4.2.3.10): geranyl diphosphate + H2O = (-)-endo-fenchol + diphosphate
   note: natural substrates
   ids: KEGG R02004; MetaCyc 4.2.3.10-RXN; BRENDA BR48348,BS430215
- sabinene-hydrate synthase (EC 4.2.3.11): geranyl diphosphate + H2O = sabinene hydrate + diphosphate
   note: natural substrates
   ids: KEGG R02006; MetaCyc 4.2.3.11-RXN; BRENDA BR48349
- S-linalool synthase (EC 4.2.3.25) [Arabidopsis thaliana TPS14]; (3S,6E)-nerolidol synthase (EC 4.2.3.48): geranyl diphosphate + H2O = (3S)-linalool + diphosphate
   note: natural substrates
   ids: KEGG R07631; MetaCyc 4.2.3.25-RXN; SABIO-RK 14621; BRENDA BR48697
- S-linalool synthase (EC 4.2.3.25) [Arabidopsis thaliana TPS14]; R-linalool synthase (EC 4.2.3.26); no enzyme assigned: geranyl diphosphate + H2O = (3R)-linalool + diphosphate
   note: natural substrates
   ids: KEGG R07632; MetaCyc 4.2.3.26-RXN; SABIO-RK 15499,15977; BRENDA BR48698,BS398886
- geranyl diphosphate diphosphatase (EC 3.1.7.11); monoterpenyl-diphosphatase (EC 3.1.7.3); alpha-humulene synthase (EC 4.2.3.104) [Arabidopsis thaliana TPS21]: geranyl diphosphate + H2O = geraniol + diphosphate
   note: natural substrates
   ids: KEGG R08396; MetaCyc RXN-17103,RXN-8618; SABIO-RK 12967; BRENDA BR50059
- 1,8-cineole synthase (EC 4.2.3.108) [Arabidopsis thaliana TPS27, TPS23]; (-)-alpha-terpineol synthase (EC 4.2.3.111); (+)-alpha-terpineol synthase (EC 4.2.3.112): geranyl diphosphate + H2O = (-)-alpha-terpineol + diphosphate
   note: subsequently R06422; natural substrates
   ids: KEGG R06421; MetaCyc RXN-5101; BRENDA BR50074,BS444324
- (-)-alpha-pinene synthase (EC 4.2.3.119); (+)-alpha-pinene synthase (EC 4.2.3.121): geranyl diphosphate = (-)-alpha-pinene + diphosphate
   note: natural substrates
   ids: KEGG R05765; MetaCyc RXN-5106; BRENDA BR50082
- (-)-beta-pinene synthase (EC 4.2.3.120); (+)-beta-pinene synthase (EC 4.2.3.122): geranyl diphosphate = (-)-beta-pinene + diphosphate
   note: natural substrates
   ids: KEGG R05766; MetaCyc RXN-5107; BRENDA BR50083
- no enzyme assigned; (-)-menthol dehydrogenase (EC 1.1.1.207): (-)-menthol + NADP+ = (-)-menthone + NADPH + H+
   note: natural substrates
   ids: KEGG R02177; MetaCyc --MENTHOL-DEHYDROGENASE-RXN; SABIO-RK 2150; BRENDA BR33668
- no enzyme assigned; (+)-neomenthol dehydrogenase (EC 1.1.1.208) [Arabidopsis thaliana SDR1]: (+)-neomenthol + NADP+ = (-)-menthone + NADPH + H+
   note: natural substrates
   ids: KEGG R02548; MetaCyc +-NEOMENTHOL-DEHYDROGENASE-RXN; SABIO-RK 2463; BRENDA BR33669
- loganate O-methyltransferase (EC 2.1.1.50): S-adenosyl-L-methionine + loganate = S-adenosyl-L-homocysteine + loganin
   note: irreversible; natural substrates
   ids: KEGG R03554; MetaCyc LOGANATE-O-METHYLTRANSFERASE-RXN; BRENDA BR40557
- loganate O-methyltransferase (EC 2.1.1.50): S-adenosyl-L-methionine + secologanate = S-adenosyl-L-homocysteine + secologanin
   note: irreversible; natural substrates
   ids: KEGG R05834; MetaCyc RXN-4523; BRENDA BS289542
- (+)-pulegone reductase (EC 1.3.1.81): (+)-isomenthone + NADP+ = (+)-pulegone + NADPH + H+
   note: natural substrates
   ids: KEGG R06420; MetaCyc RXN-5164; BRENDA BR48923
- (-)-isopiperitenone reductase (EC 1.3.1.82): (+)-cis-isopulegone + NADP+ = (-)-isopiperitenone + NADPH + H+
   note: natural substrates
   ids: KEGG R06417; MetaCyc RXN-5161; BRENDA BR48928
-  (EC 5.3.3); steroid DELTA-isomerase (EC 5.3.3.1) [Homo sapiens HSD3B1, HSD3B2; Mus musculus Hsd3b1, Hsd3b2, Hsd3b3, Hsd3b6]; no enzyme assigned: (+)-cis-isopulegone = (+)-pulegone
   note: unclear reaction; natural substrates
   ids: KEGG R06418; MetaCyc RXN-5162; BRENDA BS461730
- (S)-limonene 3-monooxygenase (EC 1.14.14.99): (S)-limonene + [reduced NADPH-hemoprotein reductase] + O2 = (-)-trans-isopiperitenol + [oxidized NADPH-hemoprotein reductase] + H2O
   note: natural substrates, generic, protein
   ids: KEGG R02469; BRENDA BR36763
- (S)-limonene 6-monooxygenase (EC 1.14.14.51) [Homo sapiens CYP2C9, CYP2C19]: (S)-limonene + [reduced NADPH-hemoprotein reductase] + O2 = (-)-trans-carveol + [oxidized NADPH-hemoprotein reductase] + H2O
   note: natural substrates, generic, protein
   ids: KEGG R02468; BRENDA BR36764
- (S)-limonene 7-monooxygenase (EC 1.14.14.52) [Homo sapiens CYP2C9, CYP2C19]: (S)-limonene + [reduced NADPH-hemoprotein reductase] + O2 = (-)-perillyl alcohol + [oxidized NADPH-hemoprotein reductase] + H2O
   note: natural substrates, generic, protein
   ids: KEGG R02470; BRENDA BR36765
- secologanin synthase (EC 1.14.19.62): loganin + [reduced NADPH-hemoprotein reductase] + O2 = secologanin + [oxidized NADPH-hemoprotein reductase] + 2 H2O
   note: natural substrates, generic, protein
   ids: KEGG R03555; BRENDA BR40360
- 7-deoxyloganate 7-hydroxylase (EC 1.14.14.85): 7-deoxyloganate + [reduced NADPH-hemoprotein reductase] + O2 = loganate + [oxidized NADPH-hemoprotein reductase] + H2O
   note: natural substrates, generic, protein
   ids: KEGG R05832; BRENDA BR40528
- (R)-limonene 6-monooxygenase (EC 1.14.14.53) [Homo sapiens CYP2C9, CYP2C19]: (R)-limonene + [reduced NADPH-hemoprotein reductase] + O2 = (+)-trans-carveol + [oxidized NADPH-hemoprotein reductase] + H2O
   note: natural substrates, generic, protein
   ids: KEGG R06119; BRENDA BR47606
- (+)-menthofuran synthase (EC 1.14.14.143): (+)-pulegone + [reduced NADPH-hemoprotein reductase] + O2 = (+)-menthofuran + [oxidized NADPH-hemoprotein reductase] + H2O
   note: multi-step reaction (9-hydroxylation, cyclization and dehydration); natural substrates, multi-step reaction, generic, protein
   ids: KEGG R08923; BRENDA BR48926
- unspecific monooxygenase (EC 1.14.14.1) [Homo sapiens CYP1A1, CYP1A2, CYP1B1, CYP26C1, CYP2A7, CYP2A13, CYP2C8, CYP2C9, CYP2C18, CYP2C19, CYP2D7, CYP2E1; Mus musculus Cyp1a1, Cyp1a2, Cyp1b1, Cyp2c37, Cyp2c38, Cyp2c39, Cyp2c54, Cyp2c55, Cyp26c1, Cyp2a4, Cyp2a5, Cyp2a12; Arabidopsis thaliana CYP86A2, CYP86A4, CYP86A7, CYP86A8; Bacillus subtilis subsp. subtilis str. 168 cypB, cypD]; geraniol 8-hydroxylase (EC 1.14.14.83): geraniol + [reduced NADPH-hemoprotein reductase] + O2 = (6E)-8-hydroxygeraniol + [oxidized NADPH-hemoprotein reductase] + H2O
   note: geraniol 10-hydroxylase; natural substrates, generic, protein
   ids: KEGG R08785; BRENDA BR50026
- 7-deoxyloganate 7-hydroxylase (EC 1.14.14.85): 7-deoxyloganin + [reduced NADPH-hemoprotein reductase] + O2 = loganin + [oxidized NADPH-hemoprotein reductase] + H2O
   note: natural substrates, generic, protein
   ids: KEGG R03556; BRENDA BS289300
- 1,8-cineole 2-endo-monooxygenase (EC 1.14.14.133): 1,8-Cineole + Reduced flavodoxin + Oxygen <=> 6-endo-Hydroxycineole + Oxidized flavodoxin + H2O
   note: natural substrates, generic
   ids: KEGG R08784; MetaCyc RXN-13136
- secologanin synthase (EC 1.14.19.62): Loganate + [Reduced NADPH---hemoprotein reductase] + Oxygen <=> Secologanate + [Oxidized NADPH---hemoprotein reductase] + 2 H2O
   note: natural substrates, generic, protein
   ids: KEGG R05833
- no enzyme assigned: Iridotrial <=> 7-Deoxyloganetin
   note: multi-step reaction   incomplete reaction; natural substrates, multi-step reaction
   ids: KEGG R05090
-  (EC 3.1.3); monoterpenyl-diphosphatase (EC 3.1.7.3): (+)-Bornyl diphosphate + H2O <=> (+)-Borneol + Diphosphate
   note: natural substrates
   ids: KEGG R08529; MetaCyc RXN-13046
- 1,8-cineole synthase (EC 4.2.3.108) [Arabidopsis thaliana TPS27, TPS23]: (-)-alpha-Terpineol <=> 1,8-Cineole
   note: following after R06421; natural substrates
   ids: KEGG R06422
- monocyclic monoterpene ketone monooxygenase (EC 1.14.13.105): (-)-menthone + NADPH + H+ + O2 = (4R,7S)-7-isopropyl-4-methyloxepan-2-one + NADP+ + H2O
   note: Baeyer-Villiger monooxygenase; natural substrates
   ids: KEGG R08925; MetaCyc RXN-9441; SABIO-RK 12386; BRENDA BR48904
- (+)-pulegone reductase (EC 1.3.1.81): (-)-menthone + NADP+ = (+)-pulegone + NADPH + H+
   note: NADH cannot replace NADPH as reductant. The Delta(8,9)-double bond of (+)-cis-isopulegone and the Delta(1,2)-double bond of (+-)-piperitone are not substrates. The enzyme from peppermint (Mentha x piperita) converts (+)-pulegone into both (-)-menthone and (+)-isomenthone at a ratio of 70:30 for native enzyme but it does not catalyze the reverse reaction.; natural substrates
   ids: KEGG R06419; MetaCyc RXN-5163; BRENDA BR48922
- no enzyme assigned: Secologanin <=> Gentiopicrin
   note: unclear reaction   incomplete reaction; natural substrates
   ids: KEGG R08500
- isopiperitenol dehydrogenase (EC 1.1.1.223): (-)-trans-isopiperitenol + NAD+ = (-)-isopiperitenone + NADH + H+
   note: natural substrates
   ids: KEGG R03261; MetaCyc ISOPIPERITENOL-DEHYDROGENASE-RXN; BRENDA BR29264
- no enzyme assigned; carveol dehydrogenase (EC 1.1.1.243); 2-alkenal reductase (NADP+) (EC 1.3.1.102): (-)-trans-carveol + NADP+ = (-)-carvone + NADPH + H+
   note: natural substrates
   ids: KEGG R03114; MetaCyc CARVEOL-DEHYDROGENASE-RXN; SABIO-RK 2951; BRENDA BR29279
- no enzyme assigned: Loganate <=> 10-Deoxygeniposidic acid
   note: unclear reaction; natural substrates
   ids: KEGG R05898
- (+)-trans-carveol dehydrogenase (EC 1.1.1.275): (+)-trans-carveol + NAD+ = (+)-(S)-carvone + NADH + H+
   note: natural substrates
   ids: KEGG R06117; MetaCyc RXN-9397; BRENDA BR47616
- 8-hydroxygeraniol dehydrogenase (EC 1.1.1.324): (6E)-8-hydroxygeraniol + 2 NADP+ = (6E)-8-oxogeranial + 2 NADPH + 2 H+
   note: two-step reaction (see R09926+R09927 or R09928+R09929); natural substrates
   ids: KEGG R08499; MetaCyc RXN-12961; BRENDA BR50014
- 6-endo-hydroxycineole dehydrogenase (EC 1.1.1.241): 6-endo-hydroxycineole + NAD+ = 6-oxocineole + NADH + H+
   note: natural substrates
   ids: KEGG R02994; MetaCyc 6-ENDO-HYDROXYCINEOLE-DEHYDROGENASE-RXN; BRENDA BR29278
- (+)-borneol dehydrogenase (EC 1.1.1.198): (+)-borneol + NAD+ = (+)-camphor + NADH + H+
   note: natural substrates
   ids: KEGG R02944; MetaCyc +-BORNEOL-DEHYDROGENASE-RXN; BRENDA BR29247
- no enzyme assigned: 10-Deoxygeniposidic acid <=> Geniposidic acid
   note: unclear reaction; natural substrates
   ids: KEGG R05899
- 6-oxocineole dehydrogenase (EC 1.14.13.51): 6-oxocineole + NADPH + H+ + O2 = 1,6,6-trimethyl-2,7-dioxabicyclo[3.2.2]nonan-3-one + NADP+ + H2O
   note: natural substrates
   ids: KEGG R02995; MetaCyc 6-OXOCINEOLE-DEHYDROGENASE-RXN; BRENDA BR40414
- no enzyme assigned: Geniposidic acid <=> Asperuloside
   note: unclear reaction; natural substrates
   ids: KEGG R05900
-  (EC SPONTANEOUS): 1,6,6-Trimethyl-2,7-dioxabicyclo[3.2.2]nonan-3-one <=> 4,5-Dihydro-5,5-dimethyl-4-(3-oxobutyl)furan-2(3H)-one
   note: spontaneous (following R02995); natural substrates
   ids: KEGG R04578; MetaCyc C04718-C060066-AUTOTRANSFORMATION-RXN
Gene names in square brackets are Swiss-Prot proteins with that EC number.